Flavonoid biosynthesis (pathway)

ModelSEED model template for fungi. Each reaction is followed by the functional roles that bring it into a model.

NADP + cis-3,4-Leucopelargonidin <=> NADPH + H+ + Aromadendrin (rxn02238; conditional)
  requires: dihydrokaempferol 4-reductase (EC 1.1.1.219)
NADPH + O2 + H+ + Aromadendrin <=> H2O + NADP + Taxifolin (rxn02239; conditional)
O2 + 2-Oxoglutarate + Taxifolin <=> H2O + CO2 + Succinate + Quercetin (rxn01559; conditional)
NADP + Resivit <=> NADPH + H+ + Taxifolin (rxn02598; conditional)
  requires: dihydrokaempferol 4-reductase (EC 1.1.1.219)
NADPH + O2 + H+ + Taxifolin <=> H2O + NADP + Ampelopsin (rxn02601; conditional)
O2 + 2-Oxoglutarate + Ampelopsin <=> H2O + CO2 + Succinate + H+ + Myricetin (rxn04394; conditional)
O2 + 2-Oxoglutarate + cis-3,4-Leucopelargonidin <=> 2 H2O + CO2 + Succinate + Pelargonidin (rxn02979; conditional)
NADPH + O2 + H+ + p-Coumaroyl quinic acid <=> H2O + NADP + Chlorogenate (rxn03016; conditional)
Quinate + Caffeoyl-CoA <=> CoA + Chlorogenate (rxn01429; conditional)
NADP + Luteoforol <=> NADPH + H+ + Eriodictyol (rxn03352; conditional)
  requires: flavanone 4-reductase (EC 1.1.1.234)
O2 + 2-Oxoglutarate + Eriodictyol <=> H2O + CO2 + Succinate + H+ + Luteolin (rxn02564; conditional)
NADPH + O2 + 2 H+ + Luteolin <=> H2O + NADP + Quercetin (rxn04393; conditional)
O2 + 2-Oxoglutarate + Resivit <=> 2 H2O + CO2 + Succinate + H+ + IdB 1027 (rxn03411; conditional)
O2 + 2-Oxoglutarate + Leucodelphinidin <=> 2 H2O + CO2 + Succinate + H+ + Ephdine (rxn03412; conditional)
NADP + Leucodelphinidin <=> NADPH + H+ + Ampelopsin (rxn03413; conditional)
  requires: dihydrokaempferol 4-reductase (EC 1.1.1.219)
O2 + 2-Oxoglutarate + Resivit <=> H2O + CO2 + Succinate + Taxifolin (rxn03989; conditional)
NADPH + H+ + Resivit <=> H2O + NADP + Cianidanol (rxn04387; conditional)
  requires: leucoanthocyanidin reductase (EC 1.17.1.3)
NADPH + H+ + Leucodelphinidin <=> H2O + NADP + (+)-Gallocatechin (rxn04388; conditional)
  requires: leucoanthocyanidin reductase (EC 1.17.1.3)
O2 + 2-Oxoglutarate + cis-3,4-Leucopelargonidin <=> H2O + CO2 + Succinate + Aromadendrin (rxn04395; conditional)
O2 + 2-Oxoglutarate + Aromadendrin <=> H2O + CO2 + Succinate + H+ + Luteolin (rxn02241; conditional)
NADPH + H+ + cis-3,4-Leucopelargonidin <=> H2O + NADP + Afzelechin (rxn04466; conditional)
  requires: leucoanthocyanidin reductase (EC 1.17.1.3)
4-Coumaroyl-CoA + Quinate <=> CoA + p-Coumaroyl quinic acid (rxn05136; conditional)
3 H+ + 3 Malonyl-CoA + 4-Coumaroyl-CoA <=> 4 CoA + 3 CO2 + Isosalipurpol (rxn01179; conditional)
Naringenin <=> Isosalipurpol (rxn01769; conditional)
NADPH + O2 + H+ + Naringenin <=> H2O + NADP + Eriodictyol (rxn01765; conditional)
O2 + 2-Oxoglutarate + Eriodictyol <=> CO2 + Succinate + Taxifolin (rxn02602; conditional)
3 H+ + 3 Malonyl-CoA + Cinnamoyl-CoA <=> 4 CoA + 3 CO2 + Pinocembrin chalcone (rxn07777; conditional)
Pinocembrin chalcone <=> Pinocembrin (rxn07780; conditional)
O2 + 2-Oxoglutarate + Pinocembrin <=> CO2 + Succinate + Pinobanksin (rxn07783; conditional)
O2 + 2-Oxoglutarate + Pinobanksin <=> H2O + CO2 + Succinate + H+ + Galangin (rxn07871; conditional)
3 H+ + 3 Malonyl-CoA + Feruloyl-CoA <=> 4 CoA + 3 CO2 + Homoeriodictyol chalcone (rxn07779; conditional)
Homoeriodictyol chalcone <=> Homoeriodictyol (rxn07782; gapfilling)
Butein <=> Butin (rxn07785; conditional)
O2 + 2-Oxoglutarate + Butin <=> CO2 + Succinate + Fustin (rxn07787; conditional)
NADP + Fisetinin-3,4-diol <=> NADPH + H+ + Fustin (rxn07789; conditional)
  requires: dihydrokaempferol 4-reductase (EC 1.1.1.219)
NADP + 5-Deoxyleucopelargonidin <=> NADPH + H+ + Garbanzol (rxn07788; conditional)
  requires: dihydrokaempferol 4-reductase (EC 1.1.1.219)
NADPH + O2 + H+ + Garbanzol <=> H2O + NADP + Fustin (rxn07822; conditional)
O2 + THC 4'-glucoside <=> H2O + Aureusidin 6-O-glucoside (rxn07798; conditional)
O2 + PHC 4'-O-glucoside <=> H2O + Bracteatin 6-O-glucoside (rxn07799; conditional)
O2 + 2 PHC 4'-O-glucoside <=> 2 H2O + 2 Aureusidin 6-O-glucoside (rxn07800; conditional)
UDP-glucose + Hesperetin <=> UDP + H+ + Hesperetin 7-O-glucoside (rxn07811; conditional)
UDP-L-rhamnose + Hesperetin 7-O-glucoside <=> UDP + H+ + Neohesperidin (rxn07812; conditional)
2 NADP + epi-Afzelechin <=> 2 NADPH + 2 H+ + Pelargonidin (rxn11670; conditional)
2 NADP + (-)-Epicatechin <=> 2 NADPH + 3 H+ + IdB 1027 (rxn11671; conditional)
2 NADP + (-)-Epigallocatechin <=> 2 NADPH + 3 H+ + Ephdine (rxn11672; conditional)
NADPH + O2 + H+ + Cinnamoyl-CoA <=> H2O + NADP + 4-Coumaroyl-CoA (rxn14020; conditional)
4-Coumaroyl-CoA + Shikimate <=> CoA + 4-Coumaroylshikimate (rxn01743; conditional)
NADPH + O2 + H+ + 4-Coumaroylshikimate <=> H2O + NADP + 5-O-Caffeoylshikimic acid (rxn07118; conditional)
CoA + 5-O-Caffeoylshikimic acid <=> Caffeoyl-CoA + Shikimate (rxn05137; conditional)
3 H+ + 3 Malonyl-CoA + Caffeoyl-CoA <=> 4 CoA + 3 CO2 + Eriodictyol chalcone (rxn07778; conditional)
Eriodictyol chalcone <=> Eriodictyol (rxn07781; gapfilling)
NADPH + O2 + H+ + Eriodictyol <=> H2O + NADP + Dihydrotricetin (rxn03353; conditional)
O2 + 2-Oxoglutarate + Dihydrotricetin <=> CO2 + Succinate + Ampelopsin (rxn03414; conditional)
O2 + 2-Oxoglutarate + Naringenin <=> CO2 + Succinate + Aromadendrin (rxn01767; conditional)
O2 + 2-Oxoglutarate + Naringenin <=> H2O + CO2 + Succinate + H+ + Apigenin (rxn01768; conditional)
NADPH + O2 + H+ + Apigenin <=> H2O + NADP + Luteolin (rxn04392; conditional)
UDP-glucose + Naringenin <=> UDP + H+ + Prunin (rxn02074; conditional)
UDP-L-rhamnose + Prunin <=> UDP + H+ + Naringin (rxn04635; conditional)
O2 + 2-Oxoglutarate + Dihydrotricetin <=> H2O + CO2 + Succinate + H+ + Tricetin (rxn04406; conditional)
Isoliquiritigenin <=> Liquiritigenin (rxn04411; conditional)
O2 + 2-Oxoglutarate + Liquiritigenin <=> CO2 + Succinate + Garbanzol (rxn07786; conditional)
NADPH + H+ + Naringenin <=> NADP + Apiforol (rxn04462; conditional)
  requires: flavanone 4-reductase (EC 1.1.1.234)
NADPH + 4 H+ + 3 Malonyl-CoA + 4-Coumaroyl-CoA <=> H2O + NADP + 4 CoA + 3 CO2 + Isoliquiritigenin (rxn07219; conditional)
NADPH + O2 + H+ + Liquiritigenin <=> H2O + NADP + Butin (rxn07792; conditional)
DMAPP + Isosalipurpol <=> PPi + Desmethylxanthohumol (rxn07793; gapfilling)
UDP-glucose + Isosalipurpol <=> UDP + H+ + Phlorizin chalcone (rxn07803; conditional)
O2 + 2-Oxoglutarate + Pinocembrin <=> H2O + CO2 + Succinate + H+ + Chrysin (rxn07870; conditional)